Candidate Homo sapiens genes, from OCR of the figure and alias matching: STAT3, SMAD5, SMAD1, BMP6, NOX4

Caption: Scheme of iron-mediated blockage of hepcidin transcription via bone morphogenetic protein/small mothers against decapentaplegic but independent of signal transducer and activator of transcription 3 signaling. Iron (ferric ammonium citrate) primarily blocks hepcidin transcription via the bone morphogenetic protein (BMP)/small mothers against decapentaplegic pathway while no effect on signal transducer and activator of transcription 3 signaling was observed. The scheme also shows all studied hepcidin signaling pathways including BMP6, interleukin (IL)-6, IL-1β, hypoxia or a complex co-culture model with macrophages. IL-1β: Interleukin 1β; IL-6: Interleukin 6; BMP6: Bone morphogenetic protein 6; FAC: Ferric ammonium citrate; IL-1R: IL-1 receptor; IL-6R: IL-6 receptor: NOX4: NADPH Oxidase 4; BMPR: BMP receptor; p-STAT3: Phosphorylated signal transducer and activator of transcription 3; p-SMAD1/5/8: Phosphorylated small mothers against decapentaplegic 1/5/8.
Paper: Direct modulation of hepatocyte hepcidin signaling by iron. Lin-Na Yu, et al. World J Hepatol. 2021 Oct 27;13(10):1378-1393. PMC8568584, F7
Pathway figure: Direct modulation of hepatocyte hepcidin signaling by iron
